MNXR99792: reaction in the MetaNetX namespace

Reaction: 3 UDP (MNXM1102128) + L3n3l4fn4m2masn (MNXM164881) = 3 UDP-alpha-D-galactose (MNXM1104754) + N3l4fn4m2masn (MNXM164990)
Not balanced or not checked.
Compounds:
- UDP (MNXM1102128; chebi:58223), C9H11N2O12P2, charge -3, SMILES O=C1C=CN([C@@H]2O[C@H](COP(=O)([O-])OP(=O)([O-])[O-])[C@@H](O)[C@H]2O)C(=O)N1
- L3n3l4fn4m2masn (MNXM164881; biggM:l3n3l4fn4m2masn)
- UDP-alpha-D-galactose (MNXM1104754; chebi:66914), C15H22N2O17P2, charge -2, SMILES O=C1C=CN([C@@H]2O[C@H](COP(=O)([O-])OP(=O)([O-])O[C@H]3O[C@H](CO)[C@H](O)[C@H](O)[C@H]3O)[C@@H](O)[C@H]2O)C(=O)N1
- N3l4fn4m2masn (MNXM164990; biggM:n3l4fn4m2masn)

The same reaction in each source database:
- BiGG G14N20g: 3 H+ + 3 UDP C9H11N2O12P2 + L3n3l4fn4m2masn[g] = 3 UDPgalactose + N3l4fn4m2masn[g]
